Dock3 (MGI:MGI:2429763)
Organism: Mus musculus
Type: Gene Ontology causal activity model

Annotated activities:
- Dock3 has protein binding; input Psen1 [PMID 10854253]
- Dock3 has protein binding; input Crk [PMID 10854253]
Other statements:
- Dock3 (located in cytoplasm) [PMID 10854253]